hsf5 (ZFIN:ZDB-GENE-070410-42)
Organism: Danio rerio
Type: Gene Ontology causal activity model

Annotated activities:
- hsf5 acts causally upstream of or within spermatogenesis [mutant phenotype: PMID 30566854]